MNXR116514: RXN-10779.c

Reaction: (5-hydroxyindol-3-yl)acetaldehyde + L-cysteine = 5-hydroxyindole thiazolidine carboxylate + H(+) + H2O
Mass and charge balanced.
Compounds:
- (5-hydroxyindol-3-yl)acetaldehyde (MNXM1057; chebi:50157), C10H9NO2, charge 0, SMILES O=CCC1=CNC2=CC=C(O)C=C12
- L-cysteine (MNXM738068; chebi:35235), C3H7NO2S, charge 0, SMILES [NH3+][C@@H](CS)C(=O)[O-]
- 5-hydroxyindole thiazolidine carboxylate (MNXM14880; metacycM:CPD-11670), C13H13N2O3S, charge -1, SMILES O=C([O-])C1CSC(CC2=CNC3=CC=C(O)C=C23)N1
- H(+) (MNXM1; mnx:PROTON), H, charge 1, SMILES [H+]
- H2O (WATER; mnx:WATER), H2O, charge 0, SMILES [H]O[H]

The same reaction in each source database:
- MetaCyc RXN-10779: 5-hydroxyindole acetaldehyde + L-cysteine <=> 5-hydroxyindole thiazolidine carboxylate + H2O + H+
- ModelSEED rxn21115 (RXN-10779.c): L-Cysteine + 5-Hydroxyindoleacetaldehyde = H2O + 5-hydroxyindole thiazolidine carboxylate
